Organism: Bos taurus
Type: enzyme
Specific function: Plays a role as NO/PRKG1-dependent regulator of IP3-induced calcium release; its phosphorylation by PRKG1 inhibits bradykinin and IP3-induced calcium release from intracellular stores. Recruits PRKG1 to the endoplasmic reticulum and may mediate the assembly of PRKG1 and ITPR1 in a macrocomplex. Involved in PRKG1 signaling cascade leading to inhibition of platelet activation and aggregation. Mediates also NO-dependent inhibition of calcium signaling in gastrointestinal smooth muscle contributing to NO-dependent relaxation.

Associated metabolites:
Bradykinin

Protein: Protein MRVI1 (gene MRVI1, UniProt Q9N1F0, BMDBP01291)